Pathway: N-acetylmuramate degradation
Organism: Psychromonas ingrahamii (strain DSM 17664 / CCUG 51855 / 37)

Class: Amino-sugar metabolism

Member: N-acetylmuramic acid 6-phosphate etherase, gene murQ (Ping_1065), UniProt A1STT9, EC 4.2.1.126
  N-acetyl-D-muramate 6-phosphate + H2O = N-acetyl-D-glucosamine 6-phosphate + (R)-lactate [RHEA:26410]
  Function: Specifically catalyzes the cleavage of the D-lactyl ether substituent of MurNAc 6-phosphate, producing GlcNAc 6-phosphate and D-lactate. Together with AnmK, is also required for the utilization of anhydro-N-acetylmuramic acid (anhMurNAc) either imported from the medium or derived from its own cell wall murein, and thus plays a role in cell wall recycling.
  Evidence for the pathway: by sequence model
